nr2f1a (ZFIN:ZDB-GENE-980526-115)
GO-CAM causal activity model. Organism: Danio rerio.

Annotated activities:
- nr2f1a acts causally upstream of or within vasculature development [mutant phenotype: PMID 25157918]
- nr2f1a acts causally upstream of or within atrial cardiac muscle cell differentiation [mutant phenotype: PMID 29157563]
- nr2f1a acts causally upstream of or within cardiac muscle tissue development [mutant phenotype: PMID 30721228]
- nr2f1a acts causally upstream of or within endothelial cell proliferation [mutant phenotype: PMID 25157918]
- nr2f1a acts causally upstream of or within cardiac atrium morphogenesis [mutant phenotype: PMID 29157563]